microRNA: hsa-miR-4262
Species: Mus musculus
Database: miRTarBase
Content: experimentally tested microRNA to target interactions; genes are those of the organism named

Weak evidence from HITS-CLIP聽, PMID 24038734 (2):
Unc5b Ddit4
